Equation: (3R)-3-hydroxybutanoyl-CoA + NADP(+) = acetoacetyl-CoA + NADPH + H(+)
Left side:
- (3R)-3-hydroxybutanoyl-CoA [(R)-3-hydroxybutanoyl-CoA(4−)]: CHEBI:57315; formula C25H38N7O18P3S, charge -4; SMILES C[C@@H](O)CC(=O)SCCNC(=O)CCNC(=O)[C@H](O)C(C)(C)COP(=O)([O-])OP(=O)([O-])OC[C@H]1O[C@@H](n2cnc3c(N)ncnc32)[C@H](O)[C@@H]1OP(=O)([O-])[O-]
- NADP(+) [NADP(3−)]: CHEBI:58349; formula C21H25N7O17P3, charge -3; SMILES NC(=O)c1ccc[n+]([C@@H]2O[C@H](COP(=O)([O-])OP(=O)([O-])OC[C@H]3O[C@@H](n4cnc5c(N)ncnc54)[C@H](OP(=O)([O-])[O-])[C@@H]3O)[C@@H](O)[C@H]2O)c1
Right side:
- acetoacetyl-CoA [acetoacetyl-CoA(4−)]: CHEBI:57286; formula C25H36N7O18P3S, charge -4; SMILES CC(=O)CC(=O)SCCNC(=O)CCNC(=O)[C@H](O)C(C)(C)COP(=O)([O-])OP(=O)([O-])OC[C@H]1O[C@@H](n2cnc3c(N)ncnc32)[C@H](O)[C@@H]1OP(=O)([O-])[O-]
- NADPH [NADPH(4−)]: CHEBI:57783; formula C21H26N7O17P3, charge -4; SMILES NC(=O)C1=CN([C@@H]2O[C@H](COP(=O)([O-])OP(=O)([O-])OC[C@H]3O[C@@H](n4cnc5c(N)ncnc54)[C@H](OP(=O)([O-])[O-])[C@@H]3O)[C@@H](O)[C@H]2O)C=CC1
- H(+) [hydron]: CHEBI:15378; formula H, charge 1; SMILES [H+]
Reaction SMILES (left to right): C[C@@H](O)CC(=O)SCCNC(=O)CCNC(=O)[C@H](O)C(C)(C)COP(=O)([O-])OP(=O)([O-])OC[C@H]1O[C@@H](N2C=NC3=C2N=CN=C3N)[C@H](O)[C@@H]1OP(=O)([O-])[O-].NC(=O)C1=CC=C[N+]([C@@H]2O[C@H](COP(=O)([O-])OP(=O)([O-])OC[C@H]3O[C@@H](N4C=NC5=C4N=CN=C5N)[C@H](OP(=O)([O-])[O-])[C@@H]3O)[C@@H](O)[C@H]2O)=C1>>CC(=O)CC(=O)SCCNC(=O)CCNC(=O)[C@H](O)C(C)(C)COP(=O)([O-])OP(=O)([O-])OC[C@H]1O[C@@H](N2C=NC3=C2N=CN=C3N)[C@H](O)[C@@H]1OP(=O)([O-])[O-].NC(=O)C1=CN([C@@H]2O[C@H](COP(=O)([O-])OP(=O)([O-])OC[C@H]3O[C@@H](N4C=NC5=C4N=CN=C5N)[C@H](OP(=O)([O-])[O-])[C@@H]3O)[C@@H](O)[C@H]2O)C=CC1.[H+]
Status: approved, chemically balanced.
Specific form of: a (3R)-3-hydroxyacyl-CoA + NADP(+) = a 3-oxoacyl-CoA + NADPH + H(+) (RHEA:22256)

Enzymes curated in Swiss-Prot (3 proteins, 3 organisms):
- Mycobacterium tuberculosis (strain ATCC 25618 / H37Rv): mabA (P9WGT3; physiological direction right-to-left; experimental; PMID:11932442, PMID:17059223, PMID:18155153, PMID:9802011)
- Mycolicibacterium smegmatis (strain ATCC 700084 / mc(2)155) (Mycobacterium smegmatis): mabA (P71534; physiological direction right-to-left; experimental; PMID:29717709)
- Cupriavidus necator (strain ATCC 17699 / DSM 428 / KCTC 22496 / NCIMB 10442 / H16 / Stanier 337) (Ralstonia eutropha): phaB (P14697)

Literature: PMID:24211201, PMID:23913421

Enzyme classification: EC 1.1.1.36, acetoacetyl-CoA reductase
Gene Ontology function: GO:0018454 acetoacetyl-CoA reductase activity
Cross-references: MetaCyc RXN-5901; KEGG R01977
Rhea entry RHEA:45796.
